EC 2.7.2.15, propionate kinase (SABIO-RK enzyme)
Other names: ATP:propanoate phosphotransferase; PduW; TdcD; propionate/acetate kinase
Class: Transferases > Transferring phosphorous-containing groups > Phosphotransferases with a carboxyl group as acceptor

Reactions measured:
- ATP + Propanoate <-> ADP + Propanoyl phosphate
- ATP + Acetate <-> ADP + Acetyl phosphate